Neuron_OXC.ode (SBML model, repository matthiaskoenig/sbmlutils)

XPP model
This model was converted from XPP ode format to SBML using sbmlutils-0.1.5a6.
# Neuron_OXC.ode # # Huang et al., Int J Neuropsychopharmacol 2008;11:597-610 # # initial conditions init Vs=-60 Vd=-60
# Parameter values par ip0=0.75 par gLs=0.1 gLd=0.1 gCa=1 gKahp=0.8
# Parameter values: simulate OXC effect final_gNa=16.5 final_gKdr=14, par gKC=20 par init_gNa=18 final_gNa=16.5 par init_gKdr=15, final_gKdr=14 par VNa=60 VCa=80 VK=-75 VL=-60 Vsyn=0 par gc=2.1 pp=0.5 Cm=3 par alphac=2 betac=0.1 par tstim=1.0e4 n=500 par gkatp=0.0236*(4^0.24) par iatp=0.1 par natp=50 gNa=if(t<tstim)then(init_gNa)else(final_gNa) gKdr=if(t<tstim)then(init_gKdr)else(final_gKdr)
# Output cols are t, ODEs, AUXs in order, here: # t versus vd cad hs ns sd cd qd gqk gkc Vs'=(-gLs*(Vs-VL)-gNa*(Minfs(Vs)^2)*hs*(Vs-VNa)-gKdr*ns*(Vs-VK)-gkatp*natp*poatp*(Vs-VK)+(gc/pp)*(Vd-Vs)+Ip0/pp)/Cm Vd'=(-gLd*(Vd-VL)-ICad-gKahp*qd*(Vd-VK)-gKC*cd*chid*(Vd-VK)-gkatp*natp*poatp*(Vd-VK)+(gc*(Vs-Vd))/(1.0-pp))/Cm Cad'= -0.13*ICad-0.075*Cad hs'= alphahs(Vs)-(alphahs(Vs)+betahs(Vs))*hs ns'= alphans(Vs)-(alphans(Vs)+betans(Vs))*ns sd'= alphasd(Vd)-(alphasd(Vd)+betasd(Vd))*sd cd'= alphacd(Vd)-(alphacd(Vd)+betacd(Vd))*cd qd'= alphaqd-(alphaqd+betaqd)*qd
# Pyramidal cell functions ICad = gCa*sd*sd*(Vd-VCa) alphams(v) = 0.32*(-46.9-v)/(exp((-46.9-v)/4.0)-1.0) betams(v) = 0.28*(v+19.9)/(exp((v+19.9)/5.0)-1.0) Minfs(v) = alphams(v)/(alphams(v)+betams(v)) alphans(v) = 0.016*(-24.9-v)/(exp((-24.9-v)/5.0)-1.0) betans(v) = 0.25*exp(-1.0-0.025*v) alphahs(v) = 0.128*exp((-43.0-v)/18.0) betahs(v) = 4.0/(1.0+exp((-20.0-v)/5.0)) alphasd(v) = 1.6/(1.0+exp(-0.072*(v-5.0))) betasd(v) = 0.02*(v+8.9)/(exp((v+8.9)/5.0)-1.0) alphacd(v) = (1.0-heav(v+10.0))*exp((v+50.0)/11-(v+53.5)/27)/18.975+heav(v+10.0)*2.0*exp((-53.5-v)/27.0) betacd(v) = (1.0-heav(v+10.0))*(2.0*exp((-53.5-v)/27.0)-alphacd(v)) alphaqd = min(0.00002*Cad,0.01) betaqd = 0.001 chid = min(Cad/250.0,1.0)
# Level of intracellular ATP concentration poatp = 0.8/(1+(iatp/0.023)^2)
# auxiliary equationns aux Ica=ICad aux ikca = gKC*cd*chid*(Vd-VK) aux ina = gNa*(Minfs(Vs)^2)*hs*(Vs-VNa) aux ikdr=gKdr*ns*(Vs-VK) aux ikatp = gkatp*natp*poatp*(Vs-VK)
# integrator params @ maxstor=1600000,total=2.0e4,bound=10000,xlo=0,xhi=2.0e4,ylo=-90,yhi=40 @ meth=cvode,atol=0.0001,toler=0.0001,dt=0.05
done
This file has been produced by sbmlutils.
Copyright © 2017 Matthias Koenig
Redistribution and use of any part of this model, with or without modification, are permitted provided that the following conditions are met:
Redistributions of this SBML file must retain the above copyright notice, this list of conditions and the following disclaimer.
Redistributions in a different form must reproduce the above copyright notice, this list of conditions and the following disclaimer in the documentation and/or other materials provided with the distribution.


Rules and equations
- d(Vs)/dt = ((-gLs) * (Vs - VL) - gNa * Minfs(Vs)^2 * hs * (Vs - VNa) - gKdr * ns * (Vs - VK) - gkatp * natp * poatp * (Vs - VK) + gc / pp * (Vd - Vs) + Ip0 / pp) / Cm
- d(Vd)/dt = ((-gLd) * (Vd - VL) - ICad - gKahp * qd * (Vd - VK) - gKC * cd * chid * (Vd - VK) - gkatp * natp * poatp * (Vd - VK) + gc * (Vs - Vd) / (1 - pp)) / Cm
- d(Cad)/dt = (-0.13) * ICad - 0.075 * Cad
- d(hs)/dt = alphahs(Vs) - (alphahs(Vs) + betahs(Vs)) * hs
- d(ns)/dt = alphans(Vs) - (alphans(Vs) + betans(Vs)) * ns
- d(sd)/dt = alphasd(Vd) - (alphasd(Vd) + betasd(Vd)) * sd
- d(cd)/dt = alphacd(Vd) - (alphacd(Vd) + betacd(Vd)) * cd
- d(qd)/dt = alphaqd - (alphaqd + betaqd) * qd
- gNa = {t < tstim if init_gNa; otherwise final_gNa}
- gKdr = {t < tstim if init_gKdr; otherwise final_gKdr}
- ICad = gCa * sd * sd * (Vd - VCa)
- (variable not named in the file) = 0.32 * (-46.9 - v) / (exp((-46.9 - v) / 4) - 1)
- (variable not named in the file) = 0.28 * (v + 19.9) / (exp((v + 19.9) / 5) - 1)
- (variable not named in the file) = alphams(v) / (alphams(v) + betams(v))
- (variable not named in the file) = 0.016 * (-24.9 - v) / (exp((-24.9 - v) / 5) - 1)
- (variable not named in the file) = 0.25 * exp(-1 - 0.025 * v)
- (variable not named in the file) = 0.128 * exp((-43 - v) / 18)
- (variable not named in the file) = 4 / (1 + exp((-20 - v) / 5))
- (variable not named in the file) = 1.6 / (1 + exp((-0.072) * (v - 5)))
- (variable not named in the file) = 0.02 * (v + 8.9) / (exp((v + 8.9) / 5) - 1)
- (variable not named in the file) = (1 - heav(v + 10)) * exp((v + 50) / 11 - (v + 53.5) / 27) / 18.975 + heav(v + 10) * 2 * exp((-53.5 - v) / 27)
- (variable not named in the file) = (1 - heav(v + 10)) * (2 * exp((-53.5 - v) / 27) - alphacd(v))
- alphaqd = min(2e-05 * Cad, 0.01)
- betaqd = 0.001
- chid = min(Cad / 250, 1)
- poatp = 0.8 / (1 + (iatp / 0.023)^2)
- Ica = ICad
- ikca = gKC * cd * chid * (Vd - VK)
- ina = gNa * Minfs(Vs)^2 * hs * (Vs - VNa)
- ikdr = gKdr * ns * (Vs - VK)
- ikatp = gkatp * natp * poatp * (Vs - VK)

Functions
- max(x, y) = {x if x > y; otherwise y}
- min(x, y) = {x if x < y; otherwise y}
- heav(x) = {0 if x < 0; 1 if x > 0}

Parameters
Vs = -60; Vd = -60; ip0 = 0.75; gLs = 0.1; gLd = 0.1; gCa = 1; gKahp = 0.8; gKC = 20; init_gNa = 18; final_gNa = 16.5; init_gKdr = 15; final_gKdr = 14
VNa = 60; VCa = 80; VK = -75; VL = -60; Vsyn = 0; gc = 2.1; pp = 0.5; Cm = 3; alphac = 2; betac = 0.1; tstim = 10000; n = 500
gkatp; iatp = 0.1; natp = 50; Cad; hs; ns; sd; cd; qd

Initial assignments
- gkatp = 0.0236 * 4^0.24